Targeting Mitochondrial Metabolism to Reverse Radioresistance: An Alternative to Glucose Metabolism
Targeting Mitochondrial Metabolism to Reverse Radioresistance: An Alternative to Glucose Metabolism. Chenbin Bian, et al. Antioxidants (Basel). 2022 Nov;11(11):2202. PMC9686736, F4

A schematic representation of the signaling mechanism of apoptosis-related molecules. IR induces DNA damage, leading to abnormal expression of mitochondria-related proteins, or directly regulates apoptosis-related genes, thereby promoting DNA damage repair and inhibiting mitochondrial apoptosis, ultimately causing the occurrence of radioresistance. Abbreviations: SSB/DSB—single-strand breaks/double-strand breaks, ATM—ataxia–telangiectasia-mutated protein, PIDD—p53-induced death-domain-containing protein, Chk2—checkpoint kinase 2, NF-κB—nuclear factor-κB, RAIDD—receptor-interacting protein (RIP)-associated ICH-1/CED-3-homologous protein with a death domain, ARTS—apoptosis-related proteins in the TGF-β signaling pathway, STAT3—signal transducer and transcriptional activator 3, WISP1—Wnt1-inducible-signaling protein 1, JmjC-KDMs—Jumonji C domain histone lysine demethylases.

Automatic matches of the figure's words to Homo sapiens gene names (unchecked): XIAP, BAX, ATM, SSB, C3, STAT3
